# putrescine---2-oxoglutarate transaminase
EC 2.6.1.82
Class: Transferases > Transferring nitrogenous groups > Transaminases
Systematic name: putrescine:2-oxoglutarate aminotransferase
Also called: putrescine-alpha-ketoglutarate transaminase; YgjG; putrescine:alpha-ketoglutarate aminotransferase; PAT (ambiguous); putrescine transaminase (ambiguous); putrescine aminotransferase (ambiguous); butane-1,4-diamine:2-oxoglutarate aminotransferase

Reaction:
* putrescine + 2-oxoglutarate = 4-aminobutanal + L-glutamate

Reactions in KEGG:
* Putrescine + 2-Oxoglutarate <=> 4-Aminobutyraldehyde + L-Glutamate (R01155)
* Cadaverine + 2-Oxoglutarate <=> 5-Aminopentanal + L-Glutamate (R12214)

Substrates:
* putrescine; 2-oxoglutarate

Products:
* 4-aminobutanal; L-glutamate

Pathways:
* Lysine degradation (map00310)
* Arginine and proline metabolism (map00330)
* Metabolic pathways (map01100)
* Microbial metabolism in diverse environments (map01120)

Comment:
* A pyridoxal 5'-phosphate protein [3]. The product, 4-aminobutanal, spontaneously cyclizes to form 1-pyrroline, which may be the actual substrate for EC 1.2.1.19, aminobutyraldehyde dehydrogenase. Cadaverine and spermidine can also act as substrates [3]. Forms part of the arginine-catabolism pathway [2]. cf. EC 2.6.1.113, putrescine---pyruvate transaminase.

Orthologs:
* putrescine aminotransferase (patA, K09251): E. coli patA

History:
* EC 2.6.1.82 created 2006, modified 2017, modified 2021

References:
* Prieto-Santos MI et al. A pathway for putrescine catabolism in Escherichia coli. Biochim Biophys Acta 880:242-4 (1986) PMID:3510672
* Samsonova NN et al. Identification of Escherichia coli K12 YdcW protein as a gamma-aminobutyraldehyde dehydrogenase. FEBS Lett 579:4107-12 (2005) PMID:16023116
* Samsonova NN et al. Molecular cloning and characterization of Escherichia coli K12 ygjG gene. BMC Microbiol 3:2 (2003) PMID:12617754
